An enzyme

Reaction:
* a trans-dec-2-enoyl-[acyl-carrier protein] = a cis-dec-3-enoyl-[acyl-carrier protein]

Reactions in KEGG:
* trans-Dec-2-enoyl-[acp] <=> cis-Dec-3-enoyl-[acp] (R07639)

Substrates:
* trans-dec-2-enoyl-[acyl-carrier protein]

Products:
* cis-dec-3-enoyl-[acyl-carrier protein]

Pathways:
* Fatty acid biosynthesis (map00061)

Name of this enzyme: trans-2-decenoyl-[acyl-carrier protein] isomerase
EC 5.3.3.14
Class: Isomerases > Intramolecular oxidoreductases > Transposing C=C bonds
Systematic name: decenoyl-[acyl-carrier protein] Delta2-trans-Delta3-cis-isomerase
Also called: beta-hydroxydecanoyl thioester dehydrase; trans-2-cis-3-decenoyl-ACP isomerase; trans-2,cis-3-decenoyl-ACP isomerase; trans-2-decenoyl-ACP isomerase; FabM; decenoyl-[acyl-carrier-protein] Delta2-trans-Delta3-cis-isomerase

Comment:
* While the enzyme from Escherichia coli is highly specific for the 10-carbon enoyl-ACP, the enzyme from Streptococcus pneumoniae can also use the 12-carbon enoyl-ACP as substrate in vitro but not 14- or 16-carbon enoyl-ACPs [3]. ACP can be replaced by either CoA or N-acetylcysteamine thioesters. The cis-3-enoyl product is required to form unsaturated fatty acids, such as palmitoleic acid and cis-vaccenic acid, in dissociated (or type II) fatty-acid biosynthesis.

Orthologs:
* 3-hydroxyacyl-[acyl-carrier protein] dehydratase / trans-2-decenoyl-[acyl-carrier protein] isomerase (fabA, K01716): E. coli fabA
* trans-2-decenoyl-[acyl-carrier protein] isomerase (fabM, K18474)

History:
* EC 5.3.3.14 created 2006

References:
* Brock DJ et al. Beta-hydroxydecanoyl thioester dehydrase. II. Mode of action. J Biol Chem 242:4432-40 (1967) PMID:4863740
* Bloch K. Enzymatic synthesis of monounsaturated fatty acids. Acc Chem Res 2:193-202 (1969)
* Marrakchi H et al. A new mechanism for anaerobic unsaturated fatty acid formation in Streptococcus pneumoniae. J Biol Chem 277:44809-16 (2002) PMID:12237320
* Cronan JE Jr and Rock CO. Biosynthesis of membrane lipids. In: Neidhardt FC (ed). Escherichia coli and Salmonella: Cellular and Molecular Biology. 2nd ed. Vol. 1. Washington, DC: ASM Press; 1996. p. 612-636.
